hsa-miR-500b-5p
Homo sapiens, miRTarBase

Content: experimentally tested microRNA to target interactions; genes are those of the organism named

Weak evidence from HITS-CLIP, PMID 19536157 (5):
ASGR1 CT62 QSER1 SCRT1 ZNF585B

Weak evidence from HITS-CLIP, PMID 23313552 (1):
ZBTB44

Weak evidence from HITS-CLIP, PMID 23824327 (21):
CHD1 DCLK3 EFNA5 ERGIC2 GDF7 GPRC5A HHIPL1 IKZF5 KCNK5 KCNN3 LONRF2 NTM OMA1 PPIC PRRG4 RAX RICTOR RUSF1 SIX1 SP140L SRSF7

Weak evidence from HITS-CLIP, PMID 27418678 (1):
OS9

Weak evidence from PAR-CLIP, PMID 20371350 (1):
- CCNT1 (cyclin T1)

Weak evidence from PAR-CLIP, PMID 21572407 (1):
- ZBTB10 (zinc finger and BTB domain containing 10)

Weak evidence from PAR-CLIP, PMID 22012620 (4):
- BORCS5 (BLOC-1 related complex subunit 5)
- VCF1 (VCP nuclear cofactor family member 1)
- ZNF326 (zinc finger protein 326)
- DCDC2 (doublecortin domain containing 2)

Weak evidence from PAR-CLIP, PMID 22100165 (2):
FAXC, SLC35G1

Weak evidence from PAR-CLIP, PMID 22291592 (1):
GCM2

Weak evidence from PAR-CLIP, PMID 23446348 (5):
HSP90AA1, LYPD6, PLEKHG3, POLR3G, PRDX3

Weak evidence from PAR-CLIP, PMID 23592263 (8):
- SFXN4 (sideroflexin 4)
- SSRP1 (structure specific recognition protein 1)
- TECPR2 (tectonin beta-propeller repeat containing 2)
- DAZAP2 (DAZ associated protein 2)
- IVNS1ABP (influenza virus NS1A binding protein)
- ANKRD40 (ankyrin repeat domain 40)
- NPEPPS (aminopeptidase puromycin sensitive)
- CDK2 (cyclin dependent kinase 2)

Weak evidence from PAR-CLIP, PMID 23708386 (1):
CERS4

Weak evidence from PAR-CLIP, PMID 24398324 (1):
RPS6KB1

Weak evidence from PAR-CLIP, PMID 26701625 (3):
- MTUS1 (microtubule associated scaffold protein 1)
- SPATA2 (spermatogenesis associated 2)
- VPS18 (VPS18 core subunit of CORVET and HOPS complexes)

Weak evidence from PAR-CLIP, PMID 27292025 (3):
- ZNF747 (zinc finger protein 747)
- HCCS (holocytochrome c synthase)
- CASP8 (caspase 8)
